# ubiD, 3-octaprenyl-4-hydroxybenzoate decarboxylase (Escherichia coli K-12)

Lipid-related gene in the LIPID MAPS Proteome Database (LMP007752). Gene ID 948326. UniProt P0AAB4.

Synonyms: ECK3835; JW3819; yigC; yigY
Summary: AFMB Structural Genomics target Number 3 (http://afmb.cnrs-mrs.fr/article171. [More information is available at EcoGene: EG11396]. 3-Octaprenyl-4-hydroxybenzoate decarboxylase catalyzes the third step in the biosynthesis of ubiquinone. [More information is available at EcoCyc: EG11396].
Cofactor: Name=Mn(2+); Xref=ChEBI:CHEBI:29035; Evidence={ECO:0000269 PubMed:782527}; Note=Divalent metal ions. Preferably manganese. {ECO:0000269 PubMed:782527};
Enzyme Regulation: Requires phospholipid, a metal ion, dithiothreitol and at least one other so far unidentified soluble cofactor for maximal activity. Inhibited by EDTA. {ECO:0000269 PubMed:782527}.
Function: Catalyzes the decarboxylation of 3-octaprenyl-4-hydroxy benzoate to 2-octaprenylphenol. {ECO:0000269 PubMed:782527}.
Pathway: Cofactor biosynthesis; ubiquinone biosynthesis. {ECO:0000269 PubMed:782527}.
Similarity: Belongs to the UbiD family. {ECO:0000305}.
Subcellular Location: Cell membrane {ECO:0000305 PubMed:782527}; Peripheral membrane protein {ECO:0000305 PubMed:782527}.
Subunit: Homohexamer. {ECO:0000305 PubMed:782527}.
KEGG pathways: Biosynthesis of secondary metabolites; Metabolic pathways; Ubiquinone and other terpenoid-quinone biosynthesis; Ubiquinone biosynthesis, prokaryotes, chorismate => ubiquinone
BioCyc pathways: superpathway of chorismate metabolism; superpathway of ubiquinol-8 biosynthesis (prokaryotic); ubiquinol-8 biosynthesis (prokaryotic)
GO function: 3-octaprenyl-4-hydroxybenzoate carboxy-lyase activity (IDA); FMN binding (IEA); identical protein binding (IDA); oxidoreductase activity (IEA)
GO process: ubiquinone biosynthetic process (IMP)
GO component: plasma membrane (IEA)
Domains: FMN-binding split barrel; OPHB_Carboxy-lyase; UbiD decarboxylyase family